Target: CDK7
Organism: Homo sapiens
Identifier: P50613
Protein name: Cyclin-dependent kinase 7

Regulation collected from pathway and interaction resources:
1. CCNH (Cyclin-H) activates CDK7 [BioGRID, Cui2007, HINT, HPRD, Lit-BM-17, NetPath, SPIKE, Wang; PMID 15698475, 9056480, 10958691, 11113184, 15328539, 26340423, 29568061, 31110295, 32707033, 32855301, 33476598, 33707221, 33795473, 33902107, 33958484, 33961781, 35271311, 36201575, 37148879, 38405971, 38480681, 8078587, 8521818, 9334327, 10082552, 16782892, 17643375, 23602568, 26186194, 8521393, 8692841, 9218599, 10734072, 19153657]
2. CDK2 (Cyclin-dependent kinase 2) activates CDK7 [BEL-Large-Corpus, DIP, HINT, HPRD, HPRD-phos, IntAct, Kinexus, NetworKIN, PhosphoPoint, PhosphoSite, RLIMS-P, SIGNOR, Sparser, Wang, dbPTM, iPTMnet, phosphoELM; PMID 15530371, 16327805, 10393546, 11113184, 15282296, 16191191, 23064645, 7629134, 8647086, 8692842, 18212344, 18669648, 18691976, 18767875, 19651622, 19664995, 20068231, 20166139, 17192257, 17570479, 9725911, 20624369, 32855301, 9832506, 15212693, 8939668, 18220336, 19369195, 19690332]
3. CDK1 (Cyclin-dependent kinase 1) acts on CDK7 [DIP, HINT, HPRD, HPRD-phos, Kinexus, PhosphoPoint, PhosphoSite, Sparser, dbPTM, iPTMnet, phosphoELM; PMID 16327805, 11113184, 20360007, 18212344, 18669648, 18691976, 18767875, 19651622, 19664995, 20068231, 20166139, 7944411, 9725911, 17192257, 9832506]
4. CDK7 (Cyclin-dependent kinase 7) acts on CDK7 [HINT, HPRD, PhosphoSite, iPTMnet, phosphoELM; PMID 10993082, 11113184, 15530371, 38405971, 9056480, 9315650, 17192257, 9725911]
5. CCNH+CDK7+MNAT1 complex activates CDK7 [SIGNOR, SPIKE; PMID 30860024, 15494306, 20725631]
6. CCNA2+CDK2 complex activates CDK7 [SIGNOR; PMID 11113184]
7. NEK6 (Serine/threonine-protein kinase Nek6) acts on CDK7 [HPRD, PhosphoSite, iPTMnet, phosphoELM; PMID 12023960]
8. PRKCI (Protein kinase C iota type) acts on CDK7 [PhosphoSite, Sparser, iPTMnet; PMID 31784510]
9. Signalling regulators without a cited paper, each activates CDK7: FLT3LG [KEGG]; SMURF1, TRIM25 [Wang]
10. hsa-miR-302b targets the mRNA of CDK7 [ncRDeathDB; PMID 23845851]
11. hsa-miR-302b-5p targets the mRNA of CDK7 [ncRDeathDB; PMID 23845851]
12. Small molecules without a cited paper, each acts on CDK7: 10113978, 25141092 [CancerDrugsDB]
13. Phosphorylation at Ser161 by NEK6 [HPRD, PhosphoSite, phosphoELM]
14. Phosphorylation at Ser164 by CDK2 [HPRD, KEA, PhosphoSite, SIGNOR, Sparser, dbPTM, phosphoELM; PMID 11113184, 18669648, 18691976, 19651622, 20068231, 17192257, 17570479, 9725911, 8939668, 9832506]; CDK1 [HPRD, KEA, PhosphoSite, dbPTM, phosphoELM; PMID 11113184, 18669648, 18691976, 19651622, 20068231, 9725911, 17192257, 9832506]; CDK7 [HPRD, KEA, PhosphoSite, phosphoELM; PMID 11113184, 17192257, 9725911]; CCNA2 [SIGNOR; PMID 11113184]
15. Phosphorylation at Thr170 by CDK2 [BEL-Large-Corpus, HPRD, KEA, PhosphoSite, RLIMS-P, SIGNOR, Sparser, dbPTM, phosphoELM; PMID 11113184, 18212344, 18669648, 18691976, 18767875, 19651622, 19664995, 20068231, 20166139, 17192257, 9725911, 15212693, 8939668, 15530371, 18220336, 19369195, 19690332, 9832506]; CDK1 [HPRD, KEA, PhosphoSite, Sparser, phosphoELM; PMID 11113184, 18212344, 18669648, 18691976, 18767875, 19651622, 19664995, 20068231, 20166139, 9725911]; CDK7 [HPRD, KEA, PhosphoSite, phosphoELM; PMID 11113184, 17192257, 9725911]; CCNA2 [SIGNOR; PMID 11113184]; PRKCI [PhosphoSite, Sparser; PMID 31784510]
16. Binding partners, no direction known: GTF2H3 [HINT, NetPath, Wang; PMID 21157430, 28977422, 29568061, 32707033, 35271311, 10734072]; GTF2H4 [HINT, NetPath, Wang; PMID 29568061, 32707033, 33961781, 35271311, 10734072]; HSP90AB1 [HINT, IntAct, Lit-BM-17; PMID 33961781, 22939624, 17643375, 26186194]; SRPK1 [HINT, InnateDB; PMID 23602568, 32707033]

Intercellular roles and location: intracellular, receptor
NetPath pathways: Androgen receptor (AR); B cell receptor (BCR)